Pathway figure: Model for Nrarp feedback regulation of Notch signaling
Paper: Nrarp is a novel intracellular component of the Notch signaling pathway. Elise Lamar, et al. Genes Dev. 2001 Aug 1;15(15):1885-1899. PMC312752, Figure 10
Text mining of the figure suggests these Homo sapiens genes: HDAC6, HDAC5, NOTCH3, HDAC7, HDAC8, CSHL1, HDAC3, NOTCH4, HDAC10, NOTCH2, NOTCH1, SIRT2, HDAC9, SIRT6, SIRT7, SIRT3, HDAC1, HDAC11, SIRT4, SIRT1, HDAC4, NRARP, HDAC2, SIRT5

Caption: Model for Nrarp feedback regulation of Notch signaling. (A) In the absence of ICD, the CSL proteins associate with HDAC-containing complexes, thereby repressing transcription of Notch target genes. (B) On Notch signaling, ICD is released from the membrane and forms a complex with the CSL proteins and Mastermind (MM), thereby generating a transcriptional activator of Notch target genes, including Nrarp. (C) Nrarp feeds back and forms a complex with the CSL proteins, ICD, and Mastermind, which leads indirectly to a degradation of ICD. (D) Loss of ICD precludes the further association of Mastermind and Nrarp with the CSL proteins, thereby converting these proteins back into transcriptional repressors.
